Equation: (2E)-geranyl diphosphate + S-adenosyl-L-methionine = (E)-2-methylgeranyl diphosphate + S-adenosyl-L-homocysteine + H(+)
Left side:
- (2E)-geranyl diphosphate [geranyl diphosphate(3−)]: CHEBI:58057; formula C10H17O7P2, charge -3; SMILES CC(C)=CCC/C(C)=C/COP(=O)([O-])OP(=O)([O-])[O-]
- S-adenosyl-L-methionine [S-adenosyl-L-methionine zwitterion]: CHEBI:59789; formula C15H23N6O5S, charge 1; SMILES C[S+](CC[C@H]([NH3+])C(=O)[O-])C[C@H]1O[C@@H](n2cnc3c(N)ncnc32)[C@H](O)[C@@H]1O
Right side:
- (E)-2-methylgeranyl diphosphate [(E)-2-methylgeranyl diphosphate(3−)]: CHEBI:61984; formula C11H19O7P2, charge -3; SMILES CC(C)=CCC/C(C)=C(\C)COP(=O)([O-])OP(=O)([O-])[O-]
- S-adenosyl-L-homocysteine [S-adenosyl-L-homocysteine zwitterion]: CHEBI:57856; formula C14H20N6O5S, charge 0; SMILES Nc1ncnc2c1ncn2[C@@H]1O[C@H](CSCC[C@H]([NH3+])C(=O)[O-])[C@@H](O)[C@H]1O
- H(+) [hydron]: CHEBI:15378; formula H, charge 1; SMILES [H+]
Reaction SMILES (left to right): CC(C)=CCC/C(C)=C/COP(=O)([O-])OP(=O)([O-])[O-].C[S+](CC[C@H]([NH3+])C(=O)[O-])C[C@H]1O[C@@H](N2C=NC3=C2N=CN=C3N)[C@H](O)[C@@H]1O>>CC(C)=CCC/C(C)=C(\C)COP(=O)([O-])OP(=O)([O-])[O-].NC1=NC=NC2=C1N=CN2[C@@H]1O[C@H](CSCC[C@H]([NH3+])C(=O)[O-])[C@@H](O)[C@H]1O.[H+]
Status: approved, chemically balanced.

Enzymes curated in Swiss-Prot (4 proteins, 4 organisms):
- Streptomyces coelicolor (strain ATCC BAA-471 / A3(2) / M145): SCO7701 (Q9F1Y5; experimental; PMID:18563898)
- Streptomyces lasalocidi (Streptomyces lasaliensis): gdpmt (D3KYU3; experimental; PMID:18492804)
- Saccharopolyspora erythraea (strain ATCC 11635 / DSM 40517 / JCM 4748 / NBRC 13426 / NCIMB 8594 / NRRL 2338): SACE_3721 (A4FG18)
- Streptomyces ambofaciens (strain ATCC 23877 / 3486 / DSM 40053 / JCM 4204 / NBRC 12836 / NRRL B-2516): SAM23877_0410 (A3KI18)

Literature: PMID:21174459, PMID:18563898, PMID:21393856, PMID:18492804

Enzyme classification: EC 2.1.1.255, geranyl diphosphate 2-C-methyltransferase
Cross-references: MetaCyc RXN-12975; KEGG R09940
Rhea entry RHEA:32519.
